Category: Spermatogenesis
Organism: Homo sapiens
Source: UniProt keyword, keyword

Members (289):
ACSBG2, ACTL7A, ADAD1, ADAD2, ADAM18, ADCYAP1R1, ADGB, AFG2A, AGFG1, ALKBH5, ANKRD49, ARID4A, ARMC12, ARMC2, ARMC3, ARRDC5, ASF1B, ASZ1, AXDND1, BAG6, BNC1, BOLL, BRDT, BTBD18, C3orf62, CADM1, CALR3, CATSPER1, CATSPER2, CATSPER3, CATSPER4, CATSPERB, CATSPERD, CATSPERG, CATSPERZ, CBY3, CCDC136, CCDC146, CCDC159, CCDC38, CCDC42, CCDC63, CCDC87, CCER1, CCIN, CCNYL1, CDK16, CDYL, CEP131, CFAP157
CFAP53, CFAP54, CFAP69, CFAP91, CHD5, CIB1, CIBAR1, CIMAP1A, CREM, CYLC1, CYLC2, DAZ1, DAZ2, DAZ3, DAZ4, DAZAP1, DAZL, DDX25, DDX4, DLEC1, DNMT3L, DPY19L2, DRC7, DZIP1, EPC1, FAM209A, FAM209B, FKBP6, FOXA3, FOXJ2, FOXJ3, FXR1, GALNTL5, GGN, GGNBP1, GGNBP2, GK2, GMCL1, GMCL2, GORASP2, GTSF1, H1-6, H1-7, H1-9P, HADH, HERC4, HOOK1, HORMAD1, HSF5, HSPA2
IFT20, IFT25, IFT27, IFT81, IHO1, IQCG, IZUMO3, JAM3, KCTD19, KDM3A, KLC3, KLHL10, LARP7, LGR4, LRGUK, LRRC46, LRRC8A, M1AP, MAEL, MAK, MEA1, MEIG1, METTL14, METTL3, MGAT4D, MKRN2, MORC1, MORN2, MROH2B, MYBL1, MYCBPAP, NANOS2, NANOS3, NKAPL, NLRP14, NME5, NME8, NPAP1, NPHP1, NR2C2, NSUN2, ODF1, ODF2, ODF4, OSBP2, PARP11, PAX5, PDCL2, PDILT, PFN4
PIWIL1, PIWIL2, PIWIL3, PIWIL4, PLD6, PMCH, PRM1, PRM2, PRM3, PRSS42P, PSMA8, PSME4, PUM1, RACGAP1, RAI14, RBM46, REC114, RFX2, RHBDD1, RIMBP3, RIMBP3B, RIMBP3C, RNF114, RNF151, RNF17, RPL10L, SEPTIN12, SEPTIN2, SEPTIN4, SEPTIN6, SEPTIN7, SETX, SFMBT1, SHCBP1L, SIAH1, SIX6OS1, SLC22A16, SLC25A31, SLC26A8, SLC2A14, SLC9A8, SLC9C1, SLCO4C1, SOHLH1, SOHLH2, SPACDR, SPAG17, SPAG4, SPAG8, SPATA16
SPATA19, SPATA20, SPATA24, SPATA25, SPATA31A1, SPATA31A3, SPATA31A5, SPATA31A6, SPATA31A7, SPATA31C1, SPATA31C2, SPATA31D1, SPATA31D3, SPATA31D4, SPATA31E1, SPATA46, SPATA6, SPATA9, SPEF2, SPEM1, SPMAP2, SPMIP6, SPMIP7, SPOCD1, SSH2, STK11, STK33, STRA8, STRBP, SUN1, SUN5, SYNE1, TAF4B, TAF7L, TBATA, TBC1D21, TCFL5, TCP11, TDRD1, TDRD12, TDRD5, TDRD6, TDRD7, TDRD9, TDRKH, TESMIN, TEX15, TEX19, TMEM119, TMPRSS12
TNP1, TNP2, TOPAZ1, TPGS1, TPPP2, TRIP13, TSNAX, TSNAXIP1, TSPY1, TSPY10, TSPY2, TSPY3, TSPY4, TSPY8, TSPY9, TSSK1B, TSSK2, TSSK3, TSSK4, TSSK6, TTC21A, TXNDC2, TXNDC8, TXNRD3, USP42, UTP14C, VIPAS39, WIPF3, YTHDC2, YTHDF2, YY1, ZC3H14, ZCWPW1, ZFP41, ZGLP1, ZMYND15, ZNF541, ZSCAN2, ZSCAN21